MNXR122301: beta-ketoacyl-[acyl-carrier-protein] synthase II

Reaction: a (6Z)-3-oxooctadec-6-enoyl-[acp] (MNXM10101) + CO2 (MNXM13) + a soluble [acyl-carrier protein] (MNXM740695) = O-[S-(4Z)-hexadecenoylpantetheine-4'-phosphoryl]serine residue (MNXM11329) + H(+) (MNXM1) + a malonyl-[acp] (MNXM731939)
Mass and charge balanced.
Compounds:
- a (6Z)-3-oxooctadec-6-enoyl-[acp] (MNXM10101; metacycM:3-oxo-petroselinoyl-ACPs), C32H55N3O10PS*2, charge -1, SMILES [*]N[C@@H](COP(=O)([O-])OCC(C)(C)[C@@H](O)C(=O)NCCC(=O)NCCSC(=O)CC(=O)CC/C=C\CCCCCCCCCCC)C([*])=O
- CO2 (MNXM13; chebi:16526), CO2, charge 0, SMILES O=C=O
- a soluble [acyl-carrier protein] (MNXM740695; metacycM:ACP), C14H25N3O8PS*2, charge -1, SMILES [*]N[C@@H](COP(=O)([O-])OCC(C)(C)[C@@H](O)C(=O)NCCC(=O)NCCS)C([*])=O
- O-[S-(4Z)-hexadecenoylpantetheine-4'-phosphoryl]serine residue (MNXM11329; chebi:85919), C30H53N3O9PS*2, charge -1, SMILES [*]N[C@@H](COP(=O)([O-])OCC(C)(C)[C@@H](O)C(=O)NCCC(=O)NCCSC(=O)CC/C=C\CCCCCCCCCCC)C([*])=O
- H(+) (MNXM1; mnx:PROTON), H, charge 1, SMILES [H+]
- a malonyl-[acp] (MNXM731939; metacycM:MALONYL-ACP), C17H26N3O11PS*2, charge -2, SMILES [*]N[C@@H](COP(=O)([O-])OCC(C)(C)[C@@H](O)C(=O)NCCC(=O)NCCSC(=O)CC(=O)[O-])C([*])=O
EC numbers: 2.3.1.179 (beta-ketoacyl-[acyl-carrier-protein] synthase II)

The same reaction in each source database:
- MetaCyc RXN-8391: a (4Z)-hexadec-4-enoyl-[acp] + a malonyl-[acp] + H+ => a (6Z)-3-oxooctadec-6-enoyl-[acp] + a soluble [acyl-carrier protein] + CO2
